alcohol dehydrogenase

Organism: Saccharomyces cerevisiae S288C

Reactions catalysed:
Acetaldehyde + Hydrogen Ion + NADH <=> Ethanol + NAD

Subunits:
alcohol dehydrogenase subunit I (ADH7, UniProt P25377), EC 1.1.1.2. NADP-dependent alcohol dehydrogenase with a broad substrate specificity.
alcohol dehydrogenase subunit 2 (ADH6, UniProt Q04894), EC 1.1.1.2. NADP-dependent alcohol dehydrogenase with a broad substrate specificity.